enabled by BRO1 Scer
Organism: Saccharomyces cerevisiae S288C
Type: Gene Ontology causal activity model
Gene products: BRO1, VPS20

Activities:
1. protein binding, enabled by BRO1 [direct assay: PMID 34908216]
   input: VPS20 [PMID 34908216]
   occurs in: endosome [PMID 34908216]
   part of: late endosome to vacuole transport via multivesicular body sorting pathway [PMID 34908216]